Type: chemical
Organism: Homo sapiens

Targets:
[this chemical] down-regulates the activity of HDAC1 by chemical inhibition. PMID 20139990, PMID 17868033
[this chemical] down-regulates the activity of HDAC2 by chemical inhibition. PMID 17868033, PMID 20139990
[this chemical] down-regulates the activity of HDAC3 by chemical inhibition. PMID 20139990, PMID 17868033
[this chemical] down-regulates the activity of HDAC4 by chemical inhibition. PMID 17868033
[this chemical] down-regulates the activity of HDAC5 by chemical inhibition. PMID 20139990
[this chemical] down-regulates the activity of HDAC6 by chemical inhibition. PMID 17868033, PMID 20139990
[this chemical] down-regulates the activity of HDAC7 by chemical inhibition. PMID 17868033
[this chemical] down-regulates the activity of HDAC8 by chemical inhibition. PMID 17868033
[this chemical] down-regulates the activity of HDAC9 by chemical inhibition. PMID 17868033

Regulator: vorinostat
Identifier: CHEBI:45716